Relations of Homo sapiens GARIN4 in Comparative Toxicogenomics Database, through Pathway Commons

GARIN4 is affected by Resveratrol [PMID 23557933]; S-(1,2-dichlorovinyl)-L-cysteine [PMID 35811015]; benzo[a]pyrene [PMID 27901495]; lipopolysaccharide [PMID 35811015]; methylisothiazolinone [PMID 31629900]; valproic acid [PMID 29154799].